Ortholog: meiosis-specific serine/threonine-protein kinase MEK1
KEGG ortholog K12776
Symbol: MEK1
EC: 2.7.11.1

Pathways
  Meiosis - yeast (map04113)

Functional classification
  KEGG Orthology (KO) > Brite Hierarchies > Protein families: metabolism > Protein kinases
  Enzymes > 2. Transferases > 2.7  Transferring phosphorus-containing groups > 2.7.11  Protein-serine/threonine kinases > 2.7.11.1  non-specific serine/threonine protein kinase
  Protein kinases > Serine/threonine kinases: CAMK group > RAD53 family

Genes in model organisms
  Saccharomyces cerevisiae (budding yeast): MEK1
  Schizosaccharomyces pombe (fission yeast): mek1

Cross-references
  COG: COG0515

References
  Hochwagen A and Amon A. Checking your breaks: surveillance mechanisms of meiotic recombination. Curr Biol 16:R217-28 (2006) doi:10.1016/j.cub.2006.03.009
  Wu HY et al. Mek1 kinase governs outcomes of meiotic recombination and the checkpoint response. Curr Biol 20:1707-16 (2010) doi:10.1016/j.cub.2010.09.016
